MNXR157877: Transport of GlyLysPhe, Extracellular

Reaction: PMF (MNXM01) [side 1] + Glycyl-Lysyl-Phenylalanine (MNXM744726) [side 1] = PMF (MNXM01) [side 2] + Glycyl-Lysyl-Phenylalanine (MNXM744726) [side 2]
Mass and charge balanced. Transport between compartments.
Compounds:
- PMF (MNXM01; mnx:PMF), H, charge 1, SMILES [H+]
- Glycyl-Lysyl-Phenylalanine (MNXM744726; biggM:glylysphe), C17H27N4O4, charge 1, SMILES NCC(=O)N[C@@H](CCCC[NH3+])C(=O)N[C@H](CC1=CC=CC=C1)C(=O)O

The same reaction in each source database:
- BiGG GLYLYSPHEt (Transport of GlyLysPhe, Extracellular): H+ [cytosol] + Glycyl-Lysyl-Phenylalanine [cytosol] = H+ [extracellular] + Glycyl-Lysyl-Phenylalanine [extracellular]
- VMH GLYLYSPHEt: h [extracellular] + Glycyl-Lysyl-Phenylalanine [extracellular] => h [cytosol] + Glycyl-Lysyl-Phenylalanine [cytosol]
